HNRNPH3: innate immunity interactions
Curated in InnateDB. Organism: Homo sapiens.

EEB physically associates with HNRNPH3 (physical association). anti bait coimmunoprecipitation, epithelial cell, prostate gland, PMID 24457600
RNF2 (RING1B) physically associates with HNRNPH3 (physical association). anti bait coimmunoprecipitation, epithelial cell, prostate gland, PMID 24457600